Subunit: SMURF2
Organism: Homo sapiens

Complexes listed under this subunit:
1. Ubiquitin E3 ligase (SMAD7, SMURF2): SMAD7, SMURF2 [CORUM, Compleat, PDB; PMID 11163210; PDB:2djy, PDB:2ltz, PDB:2kxq]